Protein lipoylation via endogenous pathway in Vibrio atlanticus (strain LGP32) (Vibrio splendidus (strain Mel32))

Class: Protein modification

Sub-pathway: protein N(6)-(lipoyl)lysine from octanoyl-[acyl-carrier-protein]
Step 1 of 2: Octanoyltransferase, gene lipB (VS_0708), UniProt B7VKE7, EC 2.3.1.181
  octanoyl-[ACP] + L-lysyl-[protein] = N(6)-octanoyl-L-lysyl-[protein] + holo-[ACP] + H(+) [RHEA:17665]
  Location: Cytoplasm
  Function: Catalyzes the transfer of endogenously produced octanoic acid from octanoyl-acyl-carrier-protein onto the lipoyl domains of lipoate-dependent enzymes. Lipoyl-ACP can also act as a substrate although octanoyl-ACP is likely to be the physiological substrate.
  Evidence for the pathway: by sequence model
Step 2 of 2: Lipoyl synthase, gene lipA (VS_0707), UniProt B7VKE6, EC 2.8.1.8
  [[Fe-S] cluster scaffold protein carrying a second [4Fe-4S](2+) cluster] + N(6)-octanoyl-L-lysyl-[protein] + 2 oxidized [2Fe-2S]-[ferredoxin] + 2 S-adenosyl-L-methionine + 4 H(+) = [[Fe-S] cluster scaffold protein] + N(6)-[(R)-dihydrolipoyl]-L-lysyl-[protein] + 4 Fe(3+) + 2 hydrogen sulfide + 2 5'-deoxyadenosine + 2 L-methionine + 2 reduced [2Fe-2S]-[ferredoxin] [RHEA:16585]
  Cofactors: [4Fe-4S] cluster
  Location: Cytoplasm
  Evidence for the pathway: by sequence model
